Fentanyl
organism not stated, Comparative Toxicogenomics Database, MeSH D005283

Fentanyl binds to protein:
- OPRM1 (PMID 8267194)

Fentanyl results in increased activity of protein:
- OPRM1 (PMID 35072756)

Interactions in context:
- Fentanyl binds to and results in increased activity of OPRM1 protein (PMID 16099308, 16113037)
- Naloxone inhibits the reaction [Fentanyl results in increased activity of OPRM1 protein] (PMID 35072756)
